Pathway figure: PMSC differentiation into skeletal muscle using the insulin-like growth factor system
Paper: Different Effects of Insulin-Like Growth Factor-1 and Insulin-Like Growth Factor-2 on Myogenic Differentiation of Human Mesenchymal Stem Cells. Doaa Aboalola, et al. Stem Cells Int. 2017;2017:8286248. PMC5745708, F9
Automatic matches of the figure's words to Homo sapiens gene names (unchecked): IGFBP6, IGF2, IGF1, IRS1, MTOR, SOX2, NANOG, MYOG
Automatic matches of the figure's words to Mus musculus gene names (unchecked): ras, Mtor, Sox2, Nanog, Myog

Caption: PMSC differentiation into skeletal muscle using the insulin-like growth factor system. PMSCs isolated from the chorionic villus of preterm human placenta expressed high levels of pluripotency-associated markers under normal growth conditions (10% FBS). As these cells differentiated into skeletal muscle, the levels of these markers decreased, and the cells committed to the muscle lineage, indicated by Pax3/7 expression. Once committed to differentiation, PMSCs subsequently decreased Pax3/7 expression and increased muscle differentiation markers (MyoG, MyoD, and MHC) as myoblasts aligned and fuse to form multinucleated myofibers. IGF-1 and IGF-2 binds to the IGF-1R and activates its intrinsic tyrosine kinase activity resulting in signaling that accelerated muscle differentiation via downstream signals including PI3K-AKT-mTOR and the RAF-MEK-ERK (MAPK) pathway. Due to IGFBP-6 intracellular and extracellular locations, IGFBP-6 demonstrated both IGF-dependent and IGF-independent effects on PMSC muscle differentiation. Extracellular IGFBP-6 binds IGFs and enhances the muscle differentiation process through the IGF-1R, while intracellular IGFBP-6 directly impacted PMSC muscle differentiation through an unknown mechanism.
